A compound

Properties
* Formula: CH3O4P
* Exact mass: 109.9769
* Mol weight: 110.01

Reactions
* Hydroxymethylphosphonate <=> this compound (R08865)
* this compound <=> Phosphonoformate (R08866)

Pathways
* Phosphonate and phosphinate metabolism (map00440)
* Biosynthesis of secondary metabolites (map01110)

This compound is Formylphosphonate.
KEGG compound C17943
Also called: Phosphonoformaldehyde; Formylphosphonic acid

Cross-references
* PubChem: 96024164
* ChEBI: 81399
